Curated chemical-gene interactions, Comparative Toxicogenomics Database
Organism: Homo sapiens

Interactions in context:
- the compound inhibits the reaction [Glucose promotes the reaction [AGT protein results in increased phosphorylation of JAK2 protein]] (PMID 15677497)

Compound: (3,4-dihydroxyphenylamino)-2-imidazoline (MeSH C011775)
